Pathway figure: Ghrelin neuroprotective pathways in Parkinson’s disease
Paper: Ghrelin is neuroprotective in Parkinson’s disease: molecular mechanisms of metabolic neuroprotection. Jacqueline A. Bayliss, et al. Ther Adv Endocrinol Metab. 2013 Feb;4(1):25-36. PMC3593299, F1
Candidate Homo sapiens genes, from OCR of the figure and alias matching: UCP2, GHSR, TFAM, PINK1, LRRK2, MTOR, ULK1, ATG7

Caption: Potential ghrelin neuroprotective pathways in Parkinson’s disease. MPTP (1-methyl-4-phenyl-1,2,3,6-tetrahydropyridine) is a model of Parkinson’s disease (PD) and recapitulates the disease via inhibition of complex I in the mitochondria resulting in increased oxygen free radicals and reduced adenosine triphosphate (ATP) production. It also acts on microglia by stimulating pro-inflammatory cytokines to enhance the removal of damaged neurons. MPTP crosses the blood–brain barrier and is converted into its toxic form MPP+, which enters the dopamine (DA) neuron via the dopamine transporter (DAT), making it selective for DA neurons. Ghrelin reduces the inflammatory component of microglial activation observed in PD and also binds to the GHSR receptor to ultimately enhance mitochondrial biogenesis and reduce oxidative stress via UCP2. Ghrelin increases the activity of UCP2 thus reducing reactive oxygen species (ROS) production and oxidative stress. Ghrelin may also act via pAMPK to inhibit mTOR and phosphorylate Ulk1 and enhance autophagy. Dysfunction autophagy, as seen in Atg-7 deficient DA neurons, accelerates a PD phenotype in mice. Other downstream actions of pAMPK involve enhanced SIRT1 activity, to elevate the activity of its downstream target PGC-1α and increase mitochondrial biogenesis. There are many known genetic mutations linked to PD highlighted in red. Many of these are involved in removal of damaged mitochondria, for example the PINK1/Parkin pathway. Damaged mitochondria (depicted with a lightning bolt) attract PINK1 around the damaged organelle. This recruits Parkin from the cytosol and initiates mitophagy. Parkin is involved in reducing mtDNA mutations by enhancing the actions of TFAM and also responsible for maintaining mitochondrial biogenesis by reducing the amount of PARIS in dopaminergic cells. PARIS represses PGC-1α leading to a reduction in mitochondrial biogenesis. Another known gene mutation that results in repression of PGC-1a is alpha synuclein, this is the main pathological hallmark of PD. Any agent that enhances the removal of alpha synuclein is protective in PD, one such example is Atg-7. Another genetic mutation linked to PD is LRRK2 which is responsible for an increase in autophagy and may also interact with AMPK via CaMKKβ. Together this picture illustrates that ghrelin has two main functions: (1) a reduction in oxidative stress via enhanced UCP2 activation and (2) enhanced autophagy; however, it is unknown whether ghrelin, via the action of pAMPK, is connected to enhanced mitophagy via the PINK1/Parkin pathway. Further research will be required to determine whether there is a link.
